Possible Homo sapiens genes, matched automatically to the figure's text: PI3, RAC2, PAK1

Caption: Schematic representation of the hypothesized biochemical pathway responsible for the hyperproliferative phenotype of Nf1 +/− mast cells in response to SCF. Hatched arrows represent potential downstream effectors of Rac2.
Paper: Hyperactivation of P21ras and the Hematopoietic-Specific Rho Gtpase, Rac2, Cooperate to Alter the Proliferation of Neurofibromin-Deficient Mast Cells in Vivo and in Vitro. David A. Ingram, et al. J Exp Med. 2001 Jul 2;194(1):57-70. PMC2193446, Figure 7
Pathway figure: The hypothesized biochemical pathway responsible for the hyperproliferative phenotype of Nf1 +/− mast cells in response to SCF
